Target family: Numb-associated kinase (NAK) family
Class: enzyme

Members:
BMP2 inducible kinase: BMP2K (BMP2 inducible kinase)
cyclin G associated kinase: GAK (cyclin G associated kinase)